GMP biosynthesis in Vibrio parahaemolyticus serotype O3:K6 (strain RIMD 2210633)

Class: Purine metabolism

Sub-pathway: GMP from XMP (L-Gln route)
Step 1 of 1: GMP synthase [glutamine-hydrolyzing], gene guaA (VP0617), UniProt Q87S07, EC 6.3.5.2
  XMP + L-glutamine + ATP + H2O = GMP + L-glutamate + AMP + diphosphate + 2 H(+) [RHEA:11680]
  Evidence for the pathway: by sequence model
